MNXR192881: reaction in the MetaNetX namespace

Reaction: myristoyl-D-asparaginyl-butan-2-aminyl-malonyl-1-aminocyclopropane-1-carboxyl-acetyl-aminomethyl-4,5-dihydro-1,3-thiazole-4-carboxyl-[ClbJ non-ribosomal peptide synthase] (MNXM1134031) + a holo [ClbJ non-ribosomal peptide synthase] (MNXM1134227) + H(+) (MNXM1) + H2O (WATER) = myristoyl-D-asparaginyl-butan-2-aminyl-malonyl-1-aminocyclopropane-1-carboxyl-acetyl-glycyl-[ClbJ non-ribosomal peptide synthase] (MNXM1134034) + L-cysteinyl-[ClbJ non-ribosomal peptide synthase] (MNXM1134258)
Mass and charge balanced.
Compounds:
- myristoyl-D-asparaginyl-butan-2-aminyl-malonyl-1-aminocyclopropane-1-carboxyl-acetyl-aminomethyl-4,5-dihydro-1,3-thiazole-4-carboxyl-[ClbJ non-ribosomal peptide synthase] (MNXM1134031; metacycM:C14-N-but-mal-Cyclo-Ac-G-C-ClbJ-NRPS), C50H81N9O16PS2*2, charge -1, SMILES [*]N[C@@H](COP(=O)([O-])OCC(C)(C)[C@@H](O)C(=O)NCCC(=O)NCCSC(=O)C1CSC(CNC(=O)CC(=O)C2(NC(=O)CC(=O)CC[C@H](C)NC(=O)[C@@H](CC(N)=O)NC(=O)CCCCCCCCCCCCC)CC2)=N1)C([*])=O
- a holo [ClbJ non-ribosomal peptide synthase] (MNXM1134227; metacycM:ClbJ-NRPS), C14H25N3O8PS*2, charge -1, SMILES [*]N[C@@H](COP(=O)([O-])OCC(C)(C)[C@@H](O)C(=O)NCCC(=O)NCCS)C([*])=O
- H(+) (MNXM1; mnx:PROTON), H, charge 1, SMILES [H+]
- H2O (WATER; mnx:WATER), H2O, charge 0, SMILES [H]O[H]
- myristoyl-D-asparaginyl-butan-2-aminyl-malonyl-1-aminocyclopropane-1-carboxyl-acetyl-glycyl-[ClbJ non-ribosomal peptide synthase] (MNXM1134034; metacycM:C14-N-but-mal-Cyclo-Ac-G-ClbJ-NRPS), C47H78N8O16PS*2, charge -1, SMILES [*]N[C@@H](COP(=O)([O-])OCC(C)(C)[C@@H](O)C(=O)NCCC(=O)NCCSC(=O)CNC(=O)CC(=O)C1(NC(=O)CC(=O)CC[C@H](C)NC(=O)[C@@H](CC(N)=O)NC(=O)CCCCCCCCCCCCC)CC1)C([*])=O
- L-cysteinyl-[ClbJ non-ribosomal peptide synthase] (MNXM1134258; metacycM:Cys-ClbJ-NRPS), C17H31N4O9PS2*2, charge 0, SMILES [*]N[C@@H](COP(=O)([O-])OCC(C)(C)[C@@H](O)C(=O)NCCC(=O)NCCSC(=O)[C@@H]([NH3+])CS)C([*])=O

The same reaction in each source database:
- MetaCyc RXN-21120: myristoyl-D-asparaginyl-butan-2-aminyl-malonyl-1-aminocyclopropane-1-carboxyl-acetyl-glycyl-[ClbJ non-ribosomal peptide synthase] + L-cysteinyl-[ClbJ non-ribosomal peptide synthase] => myristoyl-D-asparaginyl-butan-2-aminyl-malonyl-1-aminocyclopropane-1-carboxyl-acetyl-aminomethyl-4,5-dihydro-1,3-thiazole-4-carboxyl-[ClbJ non-ribosomal peptide synthase] + a holo [ClbJ non-ribosomal peptide synthase] + H2O + H+
